EC 2.7.7.8: polyribonucleotide nucleotidyltransferase (BRENDA) (part 2 of 7)
Reaction: RNAn+1 + phosphate = RNAn + a nucleoside diphosphate
Subunits in Escherichia coli: alpha3,beta2 or alpha3,betan, x * 86000 + x * 48000, enzyme form B is obtained by keeping the ionic strength at 200 mM during purification on Sephadex G-200, at lower salt concentrations the beta subunit tends to dissociate and the enzyme reverts to the A form [Littauer 1982]; trimer (alpha3, 3 * 84000-95000, enzyme form A, ultrastructural observations) [Littauer 1982, Soreq 1977]; trimer (SDS-PAGE) [Soreq 1977]; trimer (3 * 86000, SDS-PAGE) [Lisitsky 1999]; enzyme domains within residues 158-262 and 473-577 contain interaction sites for RNase E within a betabetaalphabetabetaalpha domain configuration [Duran-Figueroa 2006]; trimer (x-ray crystallography) [Nurmohamed 2009]; homotrimer [Carzaniga 2012]; monomer domain organization of the enzyme monomer, homology modeling with KH domain and S1 domain, overview [Wong 2013]
Molecular weight in Escherichia coli: 48000 Da (alpha3,beta2 or alpha3,betan, x * 86000 + x * 48000, enzyme form B is obtained by keeping the ionic strength at 200 mM during purification on Sephadex G-200, at lower salt concentrations the beta subunit tends to dissociate and the enzyme reverts to the A form) [Littauer 1982]; 86000 Da (alpha3,beta2 or alpha3,betan, x * 86000 + x * 48000, enzyme form B is obtained by keeping the ionic strength at 200 mM during purification on Sephadex G-200, at lower salt concentrations the beta subunit tends to dissociate and the enzyme reverts to the A form) [Littauer 1982]; 100000 Da (low molecular weight form catalyzing phosphorolysis but unable to catalyze the polymerization of NDP's, can only phosphorolyze short-chain polymers and requires higher Mg2+ ion concentration) [Littauer 1982]; 200000 Da (this form requires Mn2+ for NDP polymerization and has a higher Km for poly(A) phosphorolysis) [Littauer 1982]; 252000 Da (enzyme form A) [Littauer 1982]; 365000 Da (enzyme form B) [Littauer 1982]; 230000 Da (ultracentrifugation, equilibrium sedimentaion analysis) [Soreq 1977]; 86000 Da (3 * 86000, SDS-PAGE) [Lisitsky 1999]; PNPase, the endoribonuclease RNase E, a DEAD-RNA helicase and the glycolytic enzyme enolase are associated with a high molecular weight complex, the degradosome [Baginsky 2001]
pH optimum in Escherichia coli: 8-9.5 [Godefroy-Colburn 1972]; 7.4 (assay at) [Carzaniga 2012]; 7.5 (assay at, reverse polymerization reaction) [Nurmohamed 2011]; 8 (assay at, forward degradation reaction) [Nurmohamed 2011]
Temperature optimum in Escherichia coli: 45-55 °C (polymerization of UDP and CDP) [Godefroy-Colburn 1972]; 60 °C (polymerization of ADP and GDP, phosphorolysis of poly A) [Godefroy-Colburn 1972]; 37 °C (assay at) [Soreq 1977]; 37 °C (assay) [Carzaniga 2012]; 25 °C (assay at) [Nurmohamed 2011]
pI in Escherichia coli: 6.1 (isoelectric focusing) [Soreq 1977]
Thermal stability in Escherichia coli: stabilized against heat inactivation by the presence of NDP's but not by NMP's, NTP's, DNA or substrate oligonucleotides with free 3'-OH termini [Littauer 1982]; 55 °C (unstable above) [Littauer 1982]; 65 °C (rapid and irreversible inactivation) [Littauer 1982]; 55-60 °C (10 min, no loss of activity) [Godefroy-Colburn 1972]
Stability in Escherichia coli: sensitive to proteolytic digestion [Littauer 1982]
Storage in Escherichia coli: -20°C, 3 mg/ml enzyme concentration, 3 years, no loss of activity [Soreq 1977]; -20°C, dilute solution, at least 2 months, no loss of activity [Soreq 1977]
Crystal structure in Escherichia coli: three-dimensional modeling of enzyme based on Streptomyces antibioticus protein structure. The binding domain for RNase E is located on the monomer surface, facing outward from the trimeric tertiary structure [Duran-Figueroa 2006]; wild-type and C-terminal KH/S1 domain truncated mutant at resolutions of 2.6 and 2.8 A, respectively. The six PH domains assemble into a ring-like structure containing a central channel [Shi 2008]; PNPase complexed with the recognition site from RNase E and with manganese in the presence or in the absence of modified RNA, hanging droplet vapor diffusion method, crystals for the PNPase core/RNase E micro-domain crystals are grown using 0.2 M ammonium nitrate, and 20% (w/v) PEG 3350, crystals for the PNPase core/RNase E microdomain-RNA complex are produced using 0.2 M diammonium hydrogen citrate, and 17% PEG 3350. The optimal reservoir buffer for the PNPase core/RNase E micro-domain-RNA-tungstate crystals is composed of 0.2 M di-ammonium hydrogen citrate, 17% PEG 3350, about pH 4.5, 50 mM disodium tungstate. Crystals for the PNPase core/RNase E micro-domain-Mn2+ co-crystals are prepared using 2.5 M NaCl, 9% (w/v) PEG 6000, 20 mM sodium citrate, and 20 mM manganese acetate tetrahydrate [Nurmohamed 2009]
Cloning in Escherichia coli: overexpression in Escherichia coli in the presence or absence of increased levels of polyadenylated transcripts [Mohanty 2002]; expressed in Escherichia coli BL21(DE3) cells [Nurmohamed 2009]; expression of wild-type and mutant enzymes in Escherichia coli strain ENS134-3 from modofied plasmid pAW101 and in beta-galactosidase reporter strain IBPC7322(lambdaGF2), overview Escherichia coli [Wong 2013]; expression of enzyme mutant R153A/R372A/R405A/R409A in Escherichia coli strain BL21(DE3) [Nurmohamed 2011]
Purification in Escherichia coli: ammonium sulfate, DEAE-cellulose, RNA-sepharose [Soreq 1977]; affinity chromatography [Smith 1974]; ammonium sulfate precipitation, Q-Sepharose column chromatography, and Mono-Q column chromatography [Nurmohamed 2009]; recombinant wild-type and mutant enzymes from Escherichia coli strain ENS134-3 Escherichia coli [Wong 2013]
Renaturation in Escherichia coli: after heating at 100°C for 1 min 25-30% of the original activity can be recovered by dissolving the precipitate in 6 M guanidine-HCl followed by dialysis [Littauer 1982]; refolding of SDS-PAGE purified PNPase diluted 50fold into enzyme buffer containing 0.5% Triton X-100 and 0.5 mg/ml bovine serum albumin [Carpousis 1994]
Names used in Escherichia coli: PNPase [Awano 2008, Nurmohamed 2009, Carzaniga 2012, Wong 2013, Nurmohamed 2011, De Lay 2011]; polynucleotide phosphorylase [Awano 2008, Carzaniga 2009, Nurmohamed 2009, Carzaniga 2012, Wong 2013, Nurmohamed 2011, De Lay 2011]; PNPase (encoded by pnp) [Carzaniga 2009]; PNP [Becket 2012]
Specific activity (µmol/min/mg) in Escherichia coli: recombinant enzyme activity is measured as repression of beta-galactosidase activity in the reporter expression sytem, RNA binding affinity and in vitro RNA-binding activities of wild-type and mutant enzymes, overview [Wong 2013]
pH Optimum in Escherichia coli: 7.5 assay at [Wong 2013]

Protein in Homo sapiens: studied in [Godefroy-Colburn 1972, Sarkar 2004, Nagaike 2005, Hayakawa 2006, Sarkar 2006, Wu 2008, Sarkar 2007, Chan 2008, Portnoy 2008, Slomovic 2008, Wang 2009, Das 2011, Das 2010]; PNPT1 (Q8TCS8) [Leszczyniecka 2002, French 2007]; recombinant enzyme [Chen 2006]; G8TCS8 [Lin 2012]
Reaction and mechanism in Homo sapiens: RNAn+1 + phosphate = RNAn + a nucleoside diphosphate (mechanism of elongation, overview) [Godefroy-Colburn 1972]
Natural substrates and products in Homo sapiens: RNAn+1 + phosphate -> RNAn + a nucleoside diphosphate (enhanced expression of hPNPase(old-35) via a replication-incompetent adenovirus (Ad.hPNPase(old-35)) in human melanoma cells and normal melanocytes results in a characteristic sensecence-like phenotype. Overexpression of hPNPase(old-35) results in increased production of ROS, leading to activation of the nuclear factor (NF)-kappaB pathway. Ad.hPNPase(old-35) infection promotes degradation of IkappaBalpha and nuclear translocation of NF-kappaB and markedly increased binding of the transcriptional activator p50/p65. Infection with (Ad.hPNPase(old-35)) enhances the production of interleukin-6 and interleukin-8, two classical NF-kappaB-responsive cytokines. hPNPase(old-35) might play a significant role in producing pathological changes associated with aging be generating proinflammatory cytokines via ROS and NF-kappaB) [Sarkar 2004]; RNAn+1 + phosphate -> RNAn + a nucleoside diphosphate (poly(A) length of human mitochondrial mRNAs is controlled by polyadenylation by poly(A) polymerase and deadenylation by polynucleotide phosphorylase. Polyadenylation is required for stability of mitochondrial mRNAs) [Nagaike 2005]; enzyme may play a role in excluding oxidized forms of RNA from the translation mechanism [Hayakawa 2006]; polynucleotide phosphorylase is involved in protecting cells and limiting damaged RNA under oxidative conditions [Wu 2008]; the apoptosis-inducing activity of polynucleotide phosphorylase is mediated by activation of double-stranded RNAdependent protein kinase. Activation of RNA-dependent protein kinase by polynucleotide phosphorylase precedes phosphorylation of eukaryotic initiation factor-2A and induction of growth arrest and DNA damage-inducible gene 153, GADD153, that culminates in the shutdown of protein synthesis and apoptosis. Activation of RNA-dependent protein kinase by polynucleotide phosphorylase also instigates down-regulation of the antiapoptotic protein Bcl-xL [Sarkar 2007]; RNAn+1 + phosphate -> RNAn + a nucleoside diphosphate (the enzyme catalyzes the processive phosphorolysis of RNA by using an inorganic phosphate to cleave the phosphodiester linkage at the 3'-end of a RNA chain) [Lin 2012]; PNPase, as a phosphorylase, incorporates phosphate and ADP in degradation and polymerization process, respectively. The specificity of the enzyme for the polymerization reaction is high for ADP, with much less activity for other nucleotide diphosphates and no activity for ATP or other nucleotide triphosphates. The human PNPase displays no preferential activity for polyadenylated RNA like bacterial or chloroplast PNPase [Das 2011]
Natural substrates and products in Homo sapiens: RNAn+1 + phosphate <=> RNAn + a nucleoside diphosphate [Das 2011]
Substrates and products in Homo sapiens: RNAn + a nucleoside diphosphate <=> RNAn+1 + phosphate (specificity overview) [Godefroy-Colburn 1972]; RNAn+1 + phosphate <=> RNAn + a nucleoside diphosphate [Godefroy-Colburn 1972]; RNAn+1 + phosphate -> RNAn + a nucleoside diphosphate [Sarkar 2004]; 24-nucleotide RNA molecule + ADP <=> 25-nucleotide RNA molecule + phosphate (when both ADP and phosphate are present at the reaction mixture, the direction of activity, either polyadenylation or degradation, is dependent on their relative concentrations) [Portnoy 2008]; 24-nucleotide RNA molecule + phosphate <=> 23-nucleotide RNA molecule + nucleoside diphosphate (when both ADP and phosphate are present at the reaction mixture, the direction of activity, either polyadenylation or degradation, is dependent on their relative concentrations) [Portnoy 2008]; no activity with ATP nor the other NTPs, as well as mono phosphate nucleotides. Enzyme degrades polyadenylated and nonpolyadenylated RNA at similar rates [Portnoy 2008]; suppressor of Var1 3 and polynucleotide phosphorylase form a 330-kDa heteropentamer that is capable of efficiently degrading double-stranded RNA substrates in the presence of ATP, the hSUV3-PNPase complex prefers substrates containing a 3' overhang and degrades the RNA in a 3'-to-5' directionality [Wang 2009]; poly(A) + ADP -> poly(A)+1 + phosphate [Wang 2009]; full-length and DELTAS1 hPNPase cleave the poly(A)12 and poly(U)12 RNA with similar activities and DELTAS1 hPNPase cleaves ssRNA substrate almost as efficiently as full-length PNPase [Lin 2012]; RNAn+1 + phosphate -> RNAn + a nucleoside diphosphate (the functional trimeric phosphorylase is capable of digesting single-stranded RNA to produce final products of about 4 nt in length) [Lin 2012]; microRNAn+1 + phosphate <=> microRNAn + ADP (recombinantly expressed microRNAs miR-let7a, miR-106b, miR-25, miR-221, miR-222, and miR-184) [Das 2011]; in the cytoplasm, human enzyme, from adenoviral-mediated overexpression, can directly degrade c-myc mRNA by virtue of its 3'-5' exoribonuclease property, and this degradation is specific for c-myc as compared with other mRNAs, such as c-jun, glyceraldehyde 3-phosphate dehydrogenase or GADD 34. In melanoma cells, degradation of microR-221 by hPNPase is more profound compared with other miRNAs [Das 2011]; microR-221 RNAn+1 + phosphate <=> microR-221 RNAn + ADP (recombinantly expressed microRNAs miR-let7a, miR-106b, miR-25, miR-221, miR-222, and miR-184 as substrates, the recombinant enzyme selectively and preferentially degrades microRNA-221 in human melanoma cells) [Das 2010]
Substrates and products in Homo sapiens: human polynucleotide phosphorylase hPNPaseold-35 is a type I IFN-inducible 3'-5' exoribonuclease, which degrades specific mRNAs and small noncoding RNAs. miR-221, a regulator of the cyclin-dependent kinase inhibitor p27kip1, displays robust downregulation with ensuing up-regulation of p27kip1 by expression of hPNPaseold-35,which also occurs in multiple human melanoma cells upon IFN-beta treatment [Das 2010]
Metals and ions in Homo sapiens: Mg2+ (required) [Lin 2012]
Activators (+) in Homo sapiens: interferon-beta (close association between interferon-beta induced upregulation of enzyme and c-myc downregulation) [Sarkar 2006]
Inhibitors (-) in Homo sapiens: hydrogen peroxide (upon exposure of human cells, the amount of enzyme protein decreases rapidly) [Hayakawa 2006]; menadione (upon exposure of human cells, the amount of enzyme protein decreases rapidly) [Hayakawa 2006]; no specific decrease in enzyme protein level upon treatment of cells with cycloheximide or ACNU, i.e. 1-(4-amino-2-methyl-5-pyrimidinyl) methyl-3-(2-chloroethyl)-3-nitrosurea hydrochloride [Hayakawa 2006]; phosphate (inhibitory at about 10 mM) [Portnoy 2008]
KM in Homo sapiens: enzyme binding with RNA displays an apparent sigmoid curve, with a Kd of 16 nM [Portnoy 2008]
Function in Homo sapiens: the C-terminal S1 domain is not critical for RNA binding, and conversely, the conserved GXXG motif in the KH domain directly participates in RNA binding in hPNPase. The enzyme uses a KH pore to trap a long RNA 3' tail that is further delivered into an RNase PH channel for the degradation process. The three KH domains form a KH pore situated on the top of the hexameric ring-like structure. The KH pore extends the central channel formed by the RNase PH domains and is involved in the binding of RNA substrates, which are further delivered to the active site located within the central channel. Structural RNA with short 3' tails are, on the other hand, transported but not digested by hPNPase. Structural model of hPNPase, overview [Lin 2012]; physiological function (human polynucleotide phosphorylase is a 3'-to-5' exoribonuclease that degrades specific mRNA and miRNA, and imports RNA into mitochondria, and thus regulates diverse physiological processes, including cellular senescence and homeostasis) [Lin 2012]; evolution (human polynucleotide phosphorylase is an evolutionary conserved RNA-processing enzyme. PNPase contains five motifs that are conspicuously preserved through evolution extending from prokaryotes and plants to mammals. Although hPNPase structurally and biochemically resembles PNPase of other species, overexpression and inhibition studies reveal that hPNPase has evolved to serve more specialized and diversified functions in humans) [Das 2011]; metabolism (the enzyme is involved in RNA degradation and/turnover, major processes controlling RNA levels and important regulators of physiological and pathological processes) [Das 2011]; two conserved catalytic RNase PH regions, a small domain of about 250 amino acid residues involved primarily in the 3' processing of transfer RNA precursors, are present at the N-terminus of the human enzyme. The RNA-binding property of hPNPase is conferred by two C-terminal RNA-binding domains, KH and S1 [Das 2011]; physiological function (polynucleotide phosphorylase is an RNA-processing enzyme with expanding roles in regulating cellular physiology. By executing exonuclease activity PNPase specifically degrades mature miRNAs, schematic model of microRNA biogenesis and stability, overview. The enzyme might have an essential role in senescence- and differentiation-associated growth inhibition, involvement of hPNPase in producing pathological changes associated with aging by generating pro-inflammatory cytokines via reactive oxygen species and NF-kappaB, growth inhibition in different cancer cells and its molecular mechanism, overview. Direct involvement of PNPase in regulating specific cytosolic RNA import into the mitochondrial matrix, independently of its RNA-processing function) [Das 2011]
Function in Homo sapiens: malfunction (inhibition of the enzyme by shRNA or stable overexpression of miR-221 protects melanoma cells from IFN-beta-mediated growth inhibition) [Das 2010]; human melanoma cells infected with an adenovirus expressing hPNPaseold-35 and are used for identification of miRNAs differentially and specifically regulated by hPNPaseold-35. Overexpression of miR-221 in HO-1 cells confers resistance to IFN-beta-mediated growth arrest [Das 2010]; physiological function (hPNPaseold-35 regulates the expression of specific miRNAs, importance of hPNPaseold-35 induction and miR-221 downregulation in mediating IFN-beta action, mechanism of miRNA regulation involving selective enzymatic degradation, overview) [Das 2010]
Localisation in Homo sapiens: nucleus (HeLa cells) [Godefroy-Colburn 1972]; cytoplasm [Leszczyniecka 2002, Das 2011]; mitochondrion [Nagaike 2005, Wu 2008, Wang 2009, Das 2010]; membrane (localizes to the intermembrane space of mitochondria as a peripheral membrane protein in a multimeric complex) [Chen 2006]; mitochondrion (basal and interferon-beta induced enzyme is efficiently imported into mitochondria with coupled processing of the N-terminal targeting sequence. It localizes to the intermembrane space as a peripheral membrane protein in a multimeric complex) [Chen 2006]; mitochondrion (located to intermembrane space) [Slomovic 2008]; exosome (structure of the S1 pore in exosomes and the KH pore in hPNPase, overview) [Lin 2012]; KH pore in PNPase versus S1 pore in exosomes [Lin 2012]; mitochondrion (mammalian PNPase contains an N-terminal mitochondrial localization signal facilitating its subcellular localization in mitochondria) [Das 2011]
Source tissue in Homo sapiens: sperm [Godefroy-Colburn 1972]; urine [Godefroy-Colburn 1972]; HEK-293T cell [French 2007]; NALM-6 cell (pre-B cell) [French 2007]; melanoma cell [Sarkar 2006, Das 2010]; C-8161 cell [Das 2011]; FM-516-SV cell [Das 2011]; HEK-293 cell [Das 2011]; HO-1 cell [Das 2011]; melanocyte [Das 2011]; MeWo cell [Das 2011]; enzyme expression level analysis, overview [Das 2011]; NHEM-neo cell [Das 2011]; WM-278 cell [Das 2011]; WM-35 cell [Das 2011]
Post-translational modification in Homo sapiens: proteolytic modification (processing of the N-terminal targeting sequence upon import into mitochondria) [Chen 2006]
Variants in Homo sapiens: depletion of enzyme by RNAi approach or overexpression of c-myc protects melanoma cells from interferon-beta mediated grwoth inhibition. Targeted overexpression of enzyme as a therapeutic strategy for c-myc overexpressing and interferon-beta resisitant tumors [Sarkar 2006]; enzyme depletion using RNAi does not affect mitochondrial RNA levels but impairs mitochondrial electrochemical membrane potential, decreases respiratory chain activity and correlates with altered mitochondrial morphology. This results in F0F1-ATP synthase instability, impaired ATP generation, lactate accumulation, and AMP kinase phosphorylation with reduced cell proliferation [Chen 2006]; overexpression of polynucleotide phosphorylase in HeLa cells under oxidative stress conditions reduces RNA oxidation and increases cell viability against H2O2 insult. Knock-down of enzyme decreases viability and increases 8-oxoguanosine levels in cells exposed to H2O2 [Wu 2008]; the promoter of Progression Elevated Gene-3 functions selectively in a diverse array of human cancer cells. An adenovirus constructed with the Progression Elevated Gene-3 promoter driving expression of polyribonucleotide phosphorylase containing a C-terminal hemaglutinin-tag induces robust transgene expression, growth suppression, apoptosis, and cell-cycle arrest in a broad panel of pancreatic cancer cells [Chan 2008]; D135G (unlike trimeric wild-type, mutant is monomeric. Almost complete inhibition of degradation and polyadenylation activities) [Portnoy 2008]; D544G (decrease in degradation activity, increase in polymerization) [Portnoy 2008]; upon expression in Escherichia coli, human enzyme does not form hetero-complexes with Escheichia coli enzyme [Portnoy 2008]; stable silencing by establishing HeLa cell lines expressing shRNA. Silencing significantly affects processing and polyadenylation of mitochondrial mRNAs with different effects on different genes. The stable poly(A) tails at the 3' ends of COX1 transcripts are abolished, while COX3 poly(A) tails remain unaffected and ND5 and ND3 poly(A) extensions increase in length. Despite the lack of polyadenylation at the 3' end, COX1 mRNA and protein accumulate to normal levels, as is the case for all 13 mitochondria-encoded proteins. ATP depletion also alters poly(A) tail length [Slomovic 2008]; G622D (site-directed mutagenesis) [Lin 2012]; generation of a S1 domain-lacking mutant enzyme, domain organization of full-length and S1 domain-truncated hPNPase. overview. Full-length and DELTAS1 hPNPase cleave the poly(A)12 and poly(U)12 RNA with similar activities and DELTAS1 hPNPase cleaves ssRNA substrate almost as efficiently as full-length PNPase [Lin 2012]
Variants in Homo sapiens: targeted overexpression of hPNPase represents a strategy to selectively downregulate RNA expression and consequently intervene in a variety of pathophysiological conditions, enzyme silencing in PNPase RNA interference-transfected HEK293 cells [Das 2011]; human melanoma cells are infected with empty adenovirus or with an adenovirus expressing hPNPaseold-35 and identification of miRNAs differentially and specifically regulated by hPNPaseold-35 [Das 2010]
Subunits in Homo sapiens: enzyme interacts with AKT kinase coactivator TCL1. The AKT interaction domain on TCL1 binds either Rnase PH repeat domain on PNPase without influencing its RNA degrading activity [French 2007]; polyribonucleotide phosphorylase interacts with AKT kinase coactivator TCL1. The AKT interaction domain on TCL1 binds either polyribonucleotide phosphorylase PH repeat domain without influencing its RNA degrading activity, compatible with predicted docking models for a TCL1-PNPase complex [French 2007]; trimer (3 * 90000, SDS-PAGe and homology modeling) [Portnoy 2008]; trimer [Wang 2009]; domain organization of full-length and S1 domain-truncated hPNPase. overview [Lin 2012]; trimer (3 * 80900, about, sequence calculation, the trimeric hPNPase has a hexameric ring-like structure formed by six RNase PH domains, capped with a trimeric KH pore, the enzyme has a conserved GXXG motif in the KH domain, structural model of hPNPase, overview) [Lin 2012]; two conserved catalytic RNase PH regions, are present at the N-terminus of the enzyme [Das 2011]
Molecular weight in Homo sapiens: 90000 Da (3 * 90000, SDS-PAGe and homology modeling) [Portnoy 2008]; 230000 Da (gel filtration) [Portnoy 2008]; 207600 Da (equilibrium sedimentation analytical ultracentrifugation) [Wang 2009]; 80900 Da (3 * 80900, about, sequence calculation, the trimeric hPNPase has a hexameric ring-like structure formed by six RNase PH domains, capped with a trimeric KH pore, the enzyme has a conserved GXXG motif in the KH domain, structural model of hPNPase, overview) [Lin 2012]; 240000 Da (recombinant enzyme, gel filtration) [Lin 2012]
pH optimum in Homo sapiens: 8-9.5 [Godefroy-Colburn 1972]; 8 (assay at) [Lin 2012]
Temperature optimum in Homo sapiens: 37 °C (assay at) [Lin 2012]
Crystal structure in Homo sapiens: homology modeling based on structure of Streptomyces antibioticus ortholog. Enzyme displays a doughnut-shaped trimer with a central channel to accommodate a single-stranded RNA molecule. The circular structure is composed of the first and second core domains, while the KH and S1 RNA binding domains are located at the top, adjacent to the gate entrance into the circle [Portnoy 2008]; wild-type and S1 domain-truncated hPNPase, hanging-drop vapor diffusion method, mixxing of 0.001 ml of 10 mg/ml protein in 50 mM Tris, pH 8.0, and 150 mM NaCl, with 0.001 ml of reservoir solution containing 0.1 M citrate, pH 5.0, 10% v/v 2-propanol and 26% v/v PEG 400, room temperature, X-ray diffraction structure determination and analysis at 2.1 A resolution, molecular replacement method [Lin 2012]
Cloning in Homo sapiens: ectopic expression of human polynucleotide phosphorylase, i.e. hPNPaseold-35, in human HO-1 melanoma cells results in growth suppression [Leszczyniecka 2002]; enhanced expression of hPNPase(old-35) via a replication-incompetent adenovirus (Ad.hPNPase(old-35)) in human melanoma cells and normal melanocytes [Sarkar 2004]; expression in HeLa cell [Wu 2008]; expressed in Escherichia coli Rosetta cells [Wang 2009]; expression of N-terminally His-tagged wild-type and mutant enzymes in Escherichia coli strain BL21-CodonPlus (DE3)-RIPL [Lin 2012]; gene cloning using an overlapping pathway screening strategy designed to identify genes coordinately regulated during the processes of cellular differentiation and senescence, overview. Expression in HO-1 cells [Das 2011]
Purification in Homo sapiens: MonoQ colmn chromatography, metal ion affinity chromatography, and Superdex 200 gel filtration [Wang 2009]; recombinant N-terminally His-tagged wild-type and mutant enzymes from Escherichia coli strain BL21-CodonPlus (DE3)-RIPL by nickel affinty chromatography and gel filtration [Lin 2012]
Application in Homo sapiens: medicine (depletion of enzyme by RNAi approach or overexpression of c-myc protects melanoma cells from interferon-beta mediated grwoth inhibition. Targeted overexpression of enzyme as a therapeutic strategy for c-myc overexpressing and interferon-beta resistant tumors) [Sarkar 2006]; medicine (the apoptosis-inducing activity of polynucleotide phosphorylase is mediated by activation of double-stranded RNA-dependent protein kinase. Activation of RNA-dependent protein kinase by polynucleotide phosphorylase precedes phosphorylation of eukaryotic initiation factor-2A and induction of growth arrest and DNA damage-inducible gene 153, GADD153, that culminates in the shutdown of protein synthesis and apoptosis. Activation of RNA-dependent protein kinase by polynucleotide phosphorylase also instigates down-regulation of the antiapoptotic protein Bcl-xL. A dominant-negative inhibitor of RNA-dependent protein kinase, as well as GADD153 antisense or bcl-xL overexpression, effectively inhibits apoptosis induction by polynucleotide phosphorylase) [Sarkar 2007]; medicine (the promoter of Progression Elevated Gene-3 functions selectively in a diverse array of human cancer cells. An adenovirus constructed with the Progression Elevated Gene-3 promoter driving expression of polyribonucleotide phosphorylase containing a C-terminal hemaglutinin-tag induces robust transgene expression, growth suppression, apoptosis, and cell-cycle arrest in a broad panel of pancreatic cancer cells, with minimal effects in normal immortalized pancreatic cells. Expression correlates with arrest in the G2/M phase of the cell cycle and up-regulation of the cyclin-dependent kinase inhibitors p21CIP1/WAF-1/MDA-6 and p27KIP1. In a nude mouse xenograft model,construct injections effectively inhibit growth of human pancreatic cancer cells in vivo) [Chan 2008]; molecular biology (targeted overexpression of hPNPase represents a strategy to selectively downregulate RNA expression and consequently intervene in a variety of pathophysiological conditions) [Das 2011]; medicine (targeted overexpression of hPNPaseold-35 might provide an effective therapeutic strategy for miR-221-overexpressing and IFN-resistant tumors, such as melanoma) [Das 2010]
Names used in Homo sapiens: hPNPase(old-35) [Sarkar 2004]; polynucleotide phosphorylase [Nagaike 2005, Wang 2009, Lin 2012, Das 2011, Das 2010]; PNPase [Wang 2009, Lin 2012, Das 2011]; hPNPaseold-35 [Das 2011, Das 2010]

References:
[Littauer 1982] Littauer, U.Z.; Soreq, H. Polynucleotide phosphorylase (1982), The Enzymes, 3rd. Ed. (Boyer, P. D. , ed. ), 15B, 517-553.
[Godefroy-Colburn 1972] Godefroy-Colburn, T.; Grunenberg-Manago, M. Polynucleotide phosphorylase (1972), The Enzymes, 3rd. Ed. (Boyer, P. D. , ed. ), 7, 533-574.
[Soreq 1977] Soreq, H.; Littauer, U.Z. Purification and characterization of polynucleotide phosphorylase from Escherichia coli. Probe for the analysis of 3 sequences of RNA (1977), J. Biol. Chem., 252, 6885-6888.
[Smith 1974] Smith, J.C.; Eaton, M.A.W. Purification of polynucleotide phosphorylase by affinity chromatography and some properties of the purified enzymes (1974), Nucleic Acids Res., 1, 1763-1773.
[Carpousis 1994] Carpousis, A.J.; Van Houwe, G.; Ehretsmann, C.; Krisch, H.M. Copurification of E. coli RNase E and PNPase: evidence for a specific association between two enzymes important in RNA processing and degradation (1994), Cell, 76, 889-900.
[Lisitsky 1999] Lisitsky, I.; Schuster, G. Preferential degradation of polyadenylated and polyuridinylated RNAs by the bacterial exoribonuclease polynucleotide phosphorylase (1999), Eur. J. Biochem., 261, 468-474.
[Baginsky 2001] Baginsky, S.; Shteiman-Kotler, A.; Liveanu, V.; Yehudai-Resheff, S.; Bellaoui, M.; Settlage, R.E.; Shabanowitz, J.; Hunt, D.F.; Schuster, G.; Gruissem, W. Chloroplast PNPase exists as a homo-multimer enzyme complex that is distinct from the Escherichia coli degradosome (2001), RNA, 7, 1464-1475.
[Mohanty 2002] Mohanty, B.K.; Kushner, S.R. Polyadenylation of Escherichia coli transcripts plays an integral role in regulating intracellular levels of polynucleotide phosphorylase and RNase E (2002), Mol. Microbiol., 45, 1315-1324.
[Leszczyniecka 2002] Leszczyniecka, M.; Kang, D.C.; Sarkar, D.; Su, Z.Z.; Holmes, M.; Valerie, K.; Fisher, P.B. Identification and cloning of human polynucleotide phosphorylase, hPNPase old-35, in the context of terminal differentiation and cellular senescence (2002), Proc. Natl. Acad. Sci. USA, 99, 16636-16641.
[Sarkar 2004] Sarkar, D.; Lebedeva, I.V.; Emdad, L.; Kang, D.C.; Baldwin, A.S.; Fisher, P.B. Human polynucleotide phosphorylase (hPNPaseold-35): a potential link between aging and inflammation (2004), Cancer Res., 64, 7473-7478.
[Nagaike 2005] Nagaike, T.; Suzuki, T.; Katoh, T.; Ueda, T. Human mitochondrial mRNAs are stabilized with polyadenylation regulated by mitochondria-specific poly(A) polymerase and polynucleotide phosphorylase (2005), J. Biol. Chem., 280, 19721-19727.
[Hayakawa 2006] Hayakawa, H.; Sekiguchi, M. Human polynucleotide phosphorylase protein in response to oxidative stress (2006), Biochemistry, 45, 6749-6755.
[Duran-Figueroa 2006] Duran-Figueroa, N.V.; Pina-Escobedo, A.; Schroeder, I.; Simons, R.W.; Garcia-Mena, J. Polynucleotide phosphorylase interacts with ribonuclease E through a betabetaalphabetabetaalpha domain (2006), Biochimie, 88, 725-735.
[French 2007] French, S.W.; Dawson, D.W.; Chen, H.; Rainey, R.N.; Sievers, S.A.; Balatoni, C.E.; Wong, L.; Troke, J.J.; Nguyen, M.T.; Koehler, C.M.; Teitell, M.A. The TCL1 oncoprotein binds the RNase PH domains of the PNPase exoribonuclease without affecting its RNA degrading activity (2007), Cancer Lett., 248, 198-210.
[Sarkar 2006] Sarkar, D.; Park, E.S.; Fisher, P.B. Defining the mechanism by which IFN-beta dowregulates c-myc expression in human melanoma cells: pivotal role for human polynucleotide phosphorylase (hPNPaseold-35) (2006), Cell Death Differ., 13, 1541-1553.
[Chen 2006] Chen, H.W.; Rainey, R.N.; Balatoni, C.E.; Dawson, D.W.; Troke, J.J.; Wasiak, S.; Hong, J.S.; McBride, H.M.; Koehler, C.M.; Teitell, M.A.; French, S.W. Mammalian polynucleotide phosphorylase is an intermembrane space RNase that maintains mitochondrial homeostasis (2006), Mol. Cell. Biol., 26, 8475-8487.
[Shi 2008] Shi, Z.; Yang, W.Z.; Lin-Chao, S.; Chak, K.F.; Yuan, H.S. Crystal structure of Escherichia coli PNPase: Central channel residues are involved in processive RNA degradation (2008), RNA, 14, 2361-2371.
[Wu 2008] Wu, J.; Li, Z. Human polynucleotide phosphorylase reduces oxidative RNA damage and protects HeLa cell against oxidative stress (2008), Biochem. Biophys. Res. Commun., 372, 288-292.
[Sarkar 2007] Sarkar, D.; Park, E.S.; Barber, G.N.; Fisher, P.B. Activation of double-stranded RNA dependent protein kinase, a new pathway by which human polynucleotide phosphorylase (hPNPase(old-35)) induces apoptosis (2007), Cancer Res., 67, 7948-7953.
[Awano 2008] Awano, N.; Inouye, M.; Phadtare, S. RNase activity of polynucleotide phosphorylase is critical at low temperature in Escherichia coli and is complemented by RNase II (2008), J. Bacteriol., 190, 5924-5933.
[Carzaniga 2009] Carzaniga, T.; Briani, F.; Zangrossi, S.; Merlino, G.; Marchi, P.; Deho, G. Autogenous regulation of Escherichia coli polynucleotide phosphorylase expression revisited (2009), J. Bacteriol., 191, 1738-1748.
[Chan 2008] Chan, I.; Lebedeva, I.V.; Su, Z.Z.; Sarkar, D.; Valerie, K.; Fisher, P.B. Progression elevated gene-3 promoter (PEG-Prom) confers cancer cell selectivity to human polynucleotide phosphorylase (hPNPase(old-35))-mediated growth suppression (2008), J. Cell. Physiol., 215, 401-409.
[Nurmohamed 2009] Nurmohamed, S.; Vaidialingam, B.; Callaghan, A.J.; Luisi, B.F. Crystal structure of Escherichia coli polynucleotide phosphorylase core bound to RNase E, RNA and manganese: Implications for catalytic mechanism and RNA degradosome assembly (2009), J. Mol. Biol., 389, 17-33.
[Portnoy 2008] Portnoy, V.; Palnizky, G.; Yehudai-Resheff, S.; Glaser, F.; Schuster, G. Analysis of the human polynucleotide phosphorylase (PNPase) reveals differences in RNA binding and response to phosphate compared to its bacterial and chloroplast counterparts (2008), RNA, 14, 297-309.
[Slomovic 2008] Slomovic, S.; Schuster, G. Stable PNPase RNAi silencing: its effect on the processing and adenylation of human mitochondrial RNA (2008), RNA, 14, 310-323.
[Wang 2009] Wang, D.D.; Shu, Z.; Lieser, S.A.; Chen, P.L.; Lee, W.H. Human mitochondrial SUV3 and polynucleotide phosphorylase form a 330-kDa heteropentamer to cooperatively degrade double-stranded RNA with a 3'-to-5' directionality (2009), J. Biol. Chem., 284, 20812-20821.
[Carzaniga 2012] Carzaniga, T.; Antoniani, D.; Deho, G.; Briani, F.; Landini, P. The RNA processing enzyme polynucleotide phosphorylase negatively controls biofilm formation by repressing poly-N-acetylglucosamine (PNAG) production in Escherichia coli C (2012), BMC Microbiol., 12, 270.
[Becket 2012] Becket, E.; Tse, L.; Yung, M.; Cosico, A.; Miller, J.H. Polynucleotide phosphorylase plays an important role in the generation of spontaneous mutations in Escherichia coli (2012), J. Bacteriol., 194, 5613-5620.
[Wong 2013] Wong, A.G.; McBurney, K.L.; Thompson, K.J.; Stickney, L.M.; Mackie, G.A. The S1 and KH domains of polynucleotide phosphorylase determine the efficiency of RNA binding and autoregulation (2013), J. Bacteriol., 195, 2021-2031.
[Nurmohamed 2011] Nurmohamed, S.; Vincent, H.A.; Titman, C.M.; Chandran, V.; Pears, M.R.; Du, D.; Griffin, J.L.; Callaghan, A.J.; Luisi, B.F. Polynucleotide phosphorylase activity may be modulated by metabolites in Escherichia coli (2011), J. Biol. Chem., 286, 14315-14323.
[Lin 2012] Lin, C.L.; Wang, Y.T.; Yang, W.Z.; Hsiao, Y.Y.; Yuan, H.S. Crystal structure of human polynucleotide phosphorylase: insights into its domain function in RNA binding and degradation (2012), Nucleic Acids Res., 40, 4146-4157.
[Das 2011] Das, S.K.; Bhutia, S.K.; Sokhi, U.K.; Dash, R.; Azab, B.; Sarkar, D.; Fisher, P.B. Human polynucleotide phosphorylase (hPNPase(old-35)): an evolutionary conserved gene with an expanding repertoire of RNA degradation functions (2011), Oncogene, 30, 1733-1743.
[Das 2010] Das, S.K.; Sokhi, U.K.; Bhutia, S.K.; Azab, B.; Su, Z.Z.; Sarkar, D.; Fisher, P.B. Human polynucleotide phosphorylase selectively and preferentially degrades microRNA-221 in human melanoma cells (2010), Proc. Natl. Acad. Sci. USA, 107, 11948-11953.
[De Lay 2011] De Lay, N.; Gottesman, S. Role of polynucleotide phosphorylase in sRNA function in Escherichia coli (2011), RNA, 17, 1172-1189.